Automatic matches of the figure's words to Homo sapiens gene names (unchecked): FBXW7, STYX, CDH2, ZEB1, CDH1, STYXL2, CELF2

Caption: Roles of STYX domain pseudophosphatases in disease: (A) Prototypical STYX roles in colorectal cancer. STYX promotes oncogenesis in colorectal cancer by inhibiting FBXW7. STYX binds FBXW7, preventing other interactions of FBXW7, which is a substrate recruiter for a ubiquitin protein ligase complex. Thus, STYX prevents the degradation of cyclin E and c-Jun, promoting proliferation in colorectal cancer. STYX overexpression increases the expression of vimentin, N-cadherin, snail, slug, and ZEB1, but reduction in E-cadherin. These proteins support EMT; STYX may promote the oncogenesis of colorectal cancer by positively regulating EMT. (B) MK-STYX’s links in diseases. (i) The Ewing’s sarcoma fusion protein EWS-FLI1 increases MK-STYX expression. The EWS-FLI1 oncoprotein binds an ETS binding motif within the MK-STYX gene and increases the MK-STYX’s expression. (ii) MK-STYX promotes hepatocellular carcinoma. An increase in MK-STYX mRNA expression leads to upregulation of PI3K/AKT pathway proteins and an enhancement of proliferation in hepatocellular carcinoma, while inhibiting apoptosis and CELF2. (C) STYXL2 mutation leads to muscular system malfunction. A transgene integration into the STYXL2 gene reduces STYXL2 expression in zebrafish, resulting in reduced embryonic motility, low spontaneous coiling movements, and severely reduced touch response, as well as major muscle fibers disorganization.
Paper: The Roles of Pseudophosphatases in Disease. Andrew M. Mattei, et al. Int J Mol Sci. 2021 Jul;22(13):6924. PMC8269279, F6
Pathway figure: Roles of Pseudophosphatases in Disease
